One subsystem of iMM904, a genome-scale metabolic model of Saccharomyces cerevisiae S288C: 3 reactions and 3 genes.

1. Carnitine O aceyltransferase  mitochondrial, EC 2.3.1.7
   O Acetylcarnitine + CoA <=> Acetyl-CoA + L-Carnitine  (mitochondria)
   Genes: CAT2

2. Carnitine O acetyltransferase  reverse direction  peroxisomal, EC 2.3.1.7
   Acetyl-CoA + L-Carnitine <=> O Acetylcarnitine + CoA  (peroxisome/glyoxysome)
   Genes: CAT2

3. Carnitine O acetyltransferase, EC 2.3.1.7
   Acetyl-CoA + L-Carnitine <=> O Acetylcarnitine + CoA  (cytosol)
   Genes: YAT1 or YAT2

Genes: CAT2, YAT1, YAT2

Subsystem: Fatty Acid Metabolism